Kinase or kinase group: FLT3 (fms related receptor tyrosine kinase 3)
Organism: Homo sapiens
Source: Phospho.ELM

Substrates and sites (1):
- FLT3 (fms related receptor tyrosine kinase 3): Y589 VQVTGSSDNEYFYVDFREYEY; Y591 VTGSSDNEYFYVDFREYEYDL; Y597 NEYFYVDFREYEYDLKWEFPR; Y599 YFYVDFREYEYDLKWEFPREN; PMID 11971190
